One subsystem of Curated model of A. baumannii ATCC 19606 (BioModels MODEL2406250008), a genome-scale metabolic model of Acinetobacter baumannii ATCC 19606 = CIP 70.34 = JCM 6841: 2 reactions and 5 genes.

1. Urea-1-carboxylate amidohydrolase, EC 3.5.1.54
   Urea-1-carboxylate + H2O → 2 CO2 + 2 Ammonia  (cytoplasm)
   Genes: PROKKA_03600 or PROKKA_03618

2. Urea amidohydrolase, EC 3.5.1.5
   Urea + H2O → CO2 + 2 Ammonia  (cytoplasm)
   Genes: PROKKA_00275 and PROKKA_00276 and PROKKA_00274

Genes: PROKKA_03600, PROKKA_03618, PROKKA_00275, PROKKA_00276, PROKKA_00274

Subsystem: Atrazine degradation